Target: hsa-miR-452*
Organism: Homo sapiens
Identifier: MIMAT0001636

Regulation collected from pathway and interaction resources:
- E2F1 (Transcription factor E2F1) induces transcription of hsa-miR-452* [TransmiR; PMID 25341426]
- HIF1A (Hypoxia-inducible factor 1-alpha) induces transcription of hsa-miR-452* [TransmiR; PMID 24767210]